Possible Homo sapiens genes, matched automatically to the figure's text: AR, BAX, FADD

Caption: Testosterone, produced by the perinatal testes, regulates cell number in several sexually dimorphic areas. In this simplified model, (1) testosterone binds to (2) androgen receptors (AR), or is aromatized to an estrogen before binding estrogen receptors (ER), such as ERα and ERβ. (3,4) The activation of ARs or ERs leads to changes in the expression of proteins involved in cell death, including those of the Bcl-2 family; this may involve epigenetic changes in chromatin associated with cell death genes. (5) In other instances, testosterone regulates the availability of neurotrophic factors which may also lead, directly or indirectly, to changes in the expression or activity of Bcl-2 family proteins. (6) Pro-survival members of the family, such as Bcl-2 and Bcl-xL, are primarily localized to the outer mitochondrial membrane. (7) Most cell types have two full-length pro-death members, Bax and Bak, but developing neurons lack Bak. Bax normally resides in the cytoplasm, and translocates to the mitochondria in response to a death signal. (8) BH3-only proteins are pro-apoptotic; they bind to and inactivate the pro-survival proteins, or directly activate Bax. (9) If not opposed by pro-survival family members such as Bcl-2 or Bcl-xL, Bax forms oligomers at the mitochondrial membrane capable of releasing of cytochrome c and other factors. Cytochrome c interacts with apoptotic protease activating factor 1 (Apaf-1) to trigger ‘initiation caspases’ such as caspase 9. (10) These in turn activate ‘executioner caspases’ such as caspase 3, which degrade cellular proteins and kill the cell. (11) A second cell death mechanism involves death receptors embedded in the plasma membrane (e.g., fas or the tumor necrosis factor receptor). Although not thought to be the predominant pathway for controlling cell number in the developing nervous system, some sub-populations of neurons may depend on this mechanism. Like the pathway regulated by Bcl-2 family members, the death receptor-mediated apoptosis also converges on executioner caspases.
Paper: Control of Cell Number in the Sexually Dimorphic Brain and Spinal Cord. Nancy G. Forger. J Neuroendocrinol. ;21(4):393-399. PMC2683584, F1
Pathway figure: Control of Cell Number in the Sexually Dimorphic Brain and Spinal Cord
